Water Pollutants, Chemical
Danio rerio, Comparative Toxicogenomics Database, MeSH D014874

Water Pollutants, Chemical results in increased expression of mRNA:
- ahr2, atf3, cebpb, cfb, cyp26a1, hmox1a, serpinh1b, hsp70l, mknk2b, ptgs2a, sgk1, slc39a3, tp53 (PMID 22326570)
- ahsgb, cat, fkbp11, lsm3, mapk11, mapk12a, ppp1r3cb, tat, timp2a (PMID 20526952)
- ahrrb, cyp1a, cyp1b1, cyp1c1, cyp3a65, nqo1, prdx1, sult6b1 (PMID 22055752)
- abcb9, baxa, mt-co1, mt2, rad51, sod1 (PMID 21315451)
- casp8, parp1 (PMID 23063069)
- cyp19a1b (PMID 29960196)

Water Pollutants, Chemical results in decreased expression of mRNA:
- anxa5b, cpa4, cpa5, cpt2, crabp1a, ctrb.1, ctsd, ela2, ela2l, ela3l, fabp10a, fabp2, prss1, rbp2a, rbp3, rbp5, rho, scp2a, shbg (PMID 22326570)
- aldh9a1b, cct4, dio2, tgfb1a, usp42 (PMID 20526952)
- ccna1, gsc, map2k4a, sh2d5, zp3.2 (PMID 23063069)
- vtg1 (PMID 25475078)

Water Pollutants, Chemical affects the expression of mRNA:
- cat (PMID 29960196)

Effects on cell and tissue processes:
- 2-(2-(4-(4-nitrobenzyloxy)phenyl)ethyl)isothiourea methanesulfonate inhibits the reaction [[Water Pollutants, Chemical affects calcium ion import] which results in decreased import of Calcium], in Testis (PMID 33722738)
- Egtazic Acid promotes the reaction [[Water Pollutants, Chemical affects calcium ion import] which results in decreased import of Calcium], in Testis (PMID 33722738)
- Water Pollutants, Chemical affects calcium ion import, in Testis (PMID 33722738)
- [Water Pollutants, Chemical affects calcium ion import] which results in decreased import of Calcium, in Testis (PMID 33722738)
- [Water Pollutants, Chemical results in increased abundance of direct blue 15] which results in decreased hatching, in Zygote, Embryo, Nonmammalian (PMID 31392637)
- Water Pollutants, Chemical affects lactate metabolic process, in Testis, Intracellular Space (PMID 33722738)
- [Water Pollutants, Chemical affects lactate metabolic process] which results in decreased abundance of Lactic Acid, in Testis, Intracellular Space (PMID 33722738)
